Relations of Homo sapiens BCAR3-AS1 in Comparative Toxicogenomics Database, through Pathway Commons

BCAR3-AS1 is affected by perfluorononanoic acid [PMID 32588087]; perfluorooctanoic acid [PMID 32588087]; sodium arsenite [PMID 34032870].